Complex: CASK-LIN7C-APBA1 complex
Species: Homo sapiens
Database: CORUM
Description: This complex may play an important role in the trafficking and processing of APP in neurons.
Functions: protein lipidation; protein targeting; intracellular protein transport; protein transport
Cell line: brain
Purification: coimmunoprecipitation
Reference: PMID 9822620

Subunits (3):
- APBA1 (amyloid beta precursor protein binding family A member 1): Amyloid-beta A4 precursor protein-binding family A member 1
- LIN7C (lin-7 cell polarity scaffold C): Protein lin-7 homolog C
- CASK (calcium/calmodulin dependent serine protein kinase): Peripheral plasma membrane protein CASK
